Degradation of the extracellular matrix (part 1 of 2)

Organism: Homo sapiens
Source: Reactome R-HSA-1474228; GO: extracellular matrix disassembly (GO:0022617)

Part of: Extracellular matrix organization
Sub-pathways:
- Activation of Matrix Metalloproteinases
- Collagen degradation

Matrix metalloproteinases (MMPs), previously referred to as matrixins because of their role in degradation of the extracellular matrix (ECM), are zinc and calcium dependent proteases belonging to the metzincin family. They contain a characteristic zinc-binding motif HEXXHXXGXXH (Stocker & Bode 1995) and a conserved Methionine which forms a Met-turn. Humans have 24 MMP genes giving rise to 23 MMP proteins, as MMP23 is encoded by two identical genes. All MMPs contain an N-terminal secretory signal peptide and a prodomain with a conserved PRCGXPD motif that in the inactive enzyme is localized with the catalytic site, the cysteine acting as a fourth unpaired ligand for the catalytic zinc atom. Activation involves delocalization of the domain containing this cysteine by a conformational change or proteolytic cleavage, a mechanism referred to as the cysteine-switch (Van Wart & Birkedal-Hansen 1990). Most MMPs are secreted but the membrane type MT-MMPs are membrane anchored and some MMPs may act on intracellular proteins. Various domains determine substrate specificity, cell localization and activation (Hadler-Olsen et al. 2011). MMPs are regulated by transcription, cellular location (most are not activated until secreted), activating proteinases that can be other MMPs, and by metalloproteinase inhibitors such as the tissue inhibitors of metalloproteinases (TIMPs). MMPs are best known for their role in the degradation and removal of ECM molecules. In addition, cleavage of the ECM and other cell surface molecules can release ECM-bound growth factors, and a number of non-ECM proteins are substrates of MMPs (Nagase et al. 2006). MMPs can be divided into subgroups based on domain structure and substrate specificity but it is clear that these are somewhat artificial, many MMPs belong to more than one functional group (Vise & Nagase 2003, Somerville et al. 2003).
PMID: 21087458, 12801404, 16405877, 21917992, 7583637, 2164689, 12730128

Steps (the source gives no order), 44 in all:

(1) Basigin binds Matrix metalloproteinase-1
Basigin (BSG, CD147, EMPRIN) is a glycoprotein expressed on the surface of most tumor cells. It stimulates stromal cells to produce elevated levels of several matrix metalloproteinases (MMP), including interstitial collagenase (MMP1). MMPs have been implicated in several aspects of tumor progression, including invasion through basement membranes and interstitial matrices, angiogenesis, and tumor cell growth. Basigin not only stimulates the production of MMP1 but also forms a complex with MMP1 at the tumor cell surface. This interaction may be important in modifying the tumor cell pericellular matrix to promote invasion.
Reaction: BSG [plasma membrane] + MMP1(100-469) [extracellular region] -> BSG:MMP1(100-469) [plasma membrane]
Where:
  BSG:MMP1(100-469) = complex of BSG, MMP1(100-469)
PMID: 10706100

(2) Elastin degradation by elastin-degrading extracellular proteinases
The elastin component of elastic fibres is degraded to soluble fragments by MMP2 (Murphy et al. 1991), MMP7 (Quantin et al. 1989, Murphy et al. 1991), MMP9 (Murphy et al. 1991, Katsuda et al. 1994) and MMP12 (macrophage elastase) (Shapiro et al. 1993, Taddese et al. 2008), and to a limited extent by MMP3 and 10 (Murphy et al. 1991). In addition, elastin is a substrate for neutrophil elastase (Reilly & Travis 1980).
Eighty-nine tropoelastin cleavage sites were identified for MMP-12, whereas MMP-7 and MMP-9 were found to cleave at only 58 and 63 sites, respectively (Heinz et al. 2010).
Reaction: Elastin -> Cleaved elastin
Location: extracellular region
Catalyst: Elastin-degrading extracellular proteinases, serine-type endopeptidase activity (EC 3.4.21.-)
Where:
  Elastin-degrading extracellular proteinases = any of MMP10, MMP3(100-477), ELANE, MMP12, MMP2(110-660), MMP7(95-267), MMP9(107-707)
PMID: 7977651, 1649600, 6153274, 2550050, 20345904, 19010778, 8226919, 18334288

(3) Laminin-332 degradation by laminin-322 degrading extracellular proteinases
Laminins are an important molecular component of the basement membranes (BMs) in a variety of tissue types. They have a cruciform shape, and are composed of three chains, alpha, beta and gamma., all of which have multiple subtypes. At the ultrastructural level, each laminin trimer appears as a cross-like structure with a large globular domain (LG domain) at the base of the cross. The LG domain is the C-terminal domain of the alpha subunit; it is divided into five homologous subdomains LG1-5 (Sugawara et al. 2008). Keratinocytes of the skin secrete numerous laminin isoforms, including laminin-511 and laminin-332.
Laminin-332 undergoes extensive proteolysis following secretion, which is essential for laminin-332 integration into the BM (Rousselle & Beck 2013). The 200 kDa alpha-3 subunit of laminin-332 is cleaved between the LG3-LG4 subdomains to generate a 165 kDa product. The 160 kDa gamma-2 subunit is cleaved at its N-terminus to produce a 105 kDa protein (Marinkovich et al. 1992). Tissue remodeling may lead to further proteolysis of the 105 kDa subunit within the N-terminus giving rise to a 80 kDa protein (Gianelli et al. 1997, Koshikawa et al. 2005). The resulting N-terminal fragment has EGF-like properties and may activate the EGF receptor, inducing cell migration (Schenk et al. 2003).
In much of the early literature it is not clear which subunit of the laminin trimer was cleaved, but in vitro studies have revealed specific enzymes involved in the processing of laminin-332 including MMP2, MMP14 (MT1-MMP), and the C-proteinase family of enzymes, especially bone morphogenic protein 1 (BMP1) and mammalian tolloid (mTLD), isoforms 1 and 3 respectively of UniProt P13497 BMP1 (Sugawara et al. 2008, Rousselle & Beck 2013). Many proteases have been demonstrated to degrade specific subunits of laminin-332. The beta-3 chain is degraded by matrix metalloproteinase 14 (MMP14, MT1-MMP, Udayakumar et al. 2003) and MMP7 (Remy et al. 2006). The alpha-3 chain is degraded by plasmin (Goldfinger et al. 1998, 1999) and BMP1 (and its isoform mTLD, Veitch et al. 2003). Laminin gamma-2 chain is degraded by MMP14 (Koshikawa et al. 2000, 2005, Pirilä et al. 2003) , MMP2 (Gianelli et al. 1997, Pirilä et al. 2003), MMP3, 12, 13 (Pirilä et al. 2003), 19 (Sadowski et al. 2005), MMP20 (Väänänen et al. 2001, Pirilä et al. 2003), BMP1 (Amano et al. 2000, Kessler et al. 2001) and mTLD (Veitch et al. 2003). Plasmin cleavage of laminin-111 yields fragments with sizes that correspond to the cleavage of the alpha and beta/gamma components (Gutiérrez-Fernández et al. 2009).
In this reaction laminin-322 is represented with all 3 component peptides cleaved.
Reaction: Laminin-332 -> Cleaved laminin-332
Location: extracellular region
Catalyst: Laminin-332 degrading extracellular proteinases, serine-type endopeptidase activity (EC 3.4.21.-)
Where:
  Laminin-332 = complex of LAMC2, LAMB3, LAMA3
  Cleaved laminin-332 = complex of LAMB3(18-?), LAMC2(?-1193), LAMA3(36-?), LAMB3(?-1172), LAMC2(22-?), LAMA3(?-3333)
  Laminin-332 degrading extracellular proteinases = any of Plasmin, BMP1, MMP7(95-267), Laminin gamma-2 degrading extracellular proteinases
  Plasmin, BMP1 = any of BMP1, Plasmin
  Plasmin = complex of PLG(20-580), PLG(581-810)
  Laminin gamma-2 degrading extracellular proteinases = any of MMP2(110-660), MMP3(100-477), MMP12, MMP13, MMP19, MMP20, BMP1
PMID: 10806203, 12727852, 23263634, 17145868, 11706946, 18474082, 11358968, 19812315, 9211848, 12473650, 10662785, 10413670, 9531563, 12695504, 15525652, 12684035, 15868410, 1517226

(4) Fibrillin-1 degradation by MMP3, CTSK, CTSL2
Fibrillin-1 can be degraded by MMP3 (Ashworth et al. 1999) and cathepsins K and L2 (V) (Kirschner et al. 2011).
Reaction: Fibrillin-1 -> Cleaved fibrillin-1
Location: extracellular region
Catalyst: MMP3, CTSK, CTSL2, serine-type endopeptidase activity (EC 3.4.21.-)
Where:
  MMP3, CTSK, CTSL2 = any of CTSK, MMP3(100-477), CTSL2 (CTSV)
PMID: 10229672, 21784848

(5) Fibrillin-1 degradation by MMP14
Fibrillin-1 is the major structural component of microfibrils (Kielty et al. 2005). It can be degraded by the membrane-associated MMP14 (Ashworth et al. 1999).
Reaction: Fibrillin-1 -> Cleaved fibrillin-1
Location: extracellular region
Catalyst: MMP14,TMPRSS6 [plasma membrane], metalloendopeptidase activity (EC 3.4.24.-)
Where:
  MMP14,TMPRSS6 = any of MMP14, TMPRSS6
PMID: 10229672, 15837522

(6) SCUBE1, SCUBE3 oligomerize
Signal peptide-CUB-EGF-like domain-containing protein 3 (SCUBE3) is a secreted glycoprotein that is highly expressed in osteoblasts. It can form homooligomers and heterooligomers with SCUBE1, which stably associate with the peripheral cell surface (Wu et al. 2004).
Overexpressesion of Scube3 has been linked to significant murine cardiac hypertrophy (Yang et al. 2007). The C-terminal portion of SCUBE3 can physically interact with Transforming growth factor beta-1 (TGFB1) and promote TGFB1-mediated transcriptional activation in vitro (Yang et al. 2007). Consistent with this, the phosphorylated and total protein levels of Smad2, a well-known TGFB1 downstream signaling molecule, are elevated in Scube3 transgenic mouse heart under pressure overload. SCUBE3 may be a component of the regulatory mechanisms for active TGFB1 bioavailability, either systemically or locally in cardiac tissues, under baseline conditions and during pathological stresses. A Scube3 mutant mouse line (carrying a missense mutation in exon 8) has phenotypic alterations that suggest a role of Scube3 in bone metabolism and morphology, hearing, and renal function. The observed morphological abnormalities of the skeleton, impaired bone metabolism and hearing impairments are comparable with the rare metabolic bone disorder Paget disease, which is associated with the chromosomal region that includes SCUBE3 (Fuchs et al. 2016).
Reaction: SCUBE1,SCUBE3 -> SCUBE1,SCUBE3 polymer, SCUBE3 polymer
Location: plasma membrane
Where:
  SCUBE1,SCUBE3 = any of SCUBE1, SCUBE3
  SCUBE1,SCUBE3 polymer, SCUBE3 polymer = any of SCUBE3 polymer, SCUBE1,SCUBE3 polymer
PMID: 15234972

(7) HSPG2 (perlecan) is cleaved by BMP1, TLL1, TLL2, Cathepsin L1
Endorepellin is the 85-kDa C-terminal domain V of HSPG2 (perlecan). It consists of a series of laminin-like globular (LG) domains interconnected by short epidermal growth factor-like repeats (Hohenester & Engel 2002). Endorepellin has angiostatic activity (Mongiat et al. 2003) which is primarily localised in the LG3 domain (Bix et al. 2004).
Bone morphogenetic protein 1 (BMP1), its isoform mammalian Tolloid (mTLD), mammalian Tolloid-like-1 and -2 (TLL1, TLL2) (Gonzalez et al. 2005) and cathepsin-L1 (Cailhier et al. 2008) can liberate LG3 by cleaving endorepellin between Asn4196 and Asp4197.
Reaction: HSPG2(22-4391) -> HSPG2(4197-4391) + HSPG2(22-4196)
Location: extracellular region
Catalyst: BMP1, TLL1, TLL2, Cathepsin L1, serine-type endopeptidase activity (EC 3.4.21.-)
Where:
  BMP1, TLL1, TLL2, Cathepsin L1 = any of BMP1, TLL1, TLL2, Cathepsin L1
  Cathepsin L1 = complex of CTSL(292-333), CTSL(114-288)
PMID: 15591058, 18658137, 11852228, 12435733, 15240572

(8) DCN (decorin) degradation by MMP14
MMP14 (MT1-MMP) is able to degrade decorin in keratocytes during bFGF-induced corneal neovascularization.
Reaction: DCN -> DCN(?-359) + DCN(31-?)
Location: extracellular region
Catalyst: MMP14,TMPRSS6 [plasma membrane], metalloendopeptidase activity (EC 3.4.24.-)
PMID: 19571574

(9) Laminin-322 degradation by MMP14
Laminins are an important molecular component of the basement membranes (BMs) in a variety of tissue types. They have a cruciform shape, and are composed of three chains, alpha, beta and gamma., all of which have multiple subtypes. At the ultrastructural level, each laminin trimer appears as a cross-like structure with a large globular domain (LG domain) at the base of the cross. The LG domain is the C-terminal domain of the alpha subunit; it is divided into five homologous subdomains LG1-5 (Sugawara et al. 2008). Keratinocytes of the skin secrete numerous laminin isoforms, including laminin-511 and laminin-332.
Laminin-332 undergoes extensive proteolysis following secretion, which is essential for laminin-332 integration into the BM (Rousselle & Beck 2013). The 200 kDa alpha-3 subunit of laminin-332 is cleaved between the LG3-LG4 subdomains to generate a 165 kDa product. The 160 kDa gamma-2 subunit is cleaved at its N-terminus to produce a 105 kDa protein (Marinkovich et al. 1992). Tissue remodeling may lead to further proteolysis of the 105 kDa subunit within the N-terminus giving rise to a 80 kDa protein (Gianelli et al. 1997, Koshikawa et al. 2005). The resulting N-terminal fragment has EGF-like properties and may activate the EGF receptor, inducing cell migration (Schenk et al. 2003).
In much of the early literature it is not clear which subunit of the laminin trimer was cleaved, but in vitro studies have revealed specific enzymes involved in the processing of laminin-332 including MMP2, MMP14 (MT1-MMP), and the C-proteinase family of enzymes, especially bone morphogenic protein 1 (BMP1) and mammalian tolloid (mTLD), isoforms 1 and 3 respectively of UniProt P13497 BMP1 (Sugawara et al. 2008, Rousselle & Beck 2013).
The beta-3 and gamma-2 chains of laminin-322 are degraded by matrix metalloproteinase 14 (MMP14, MT1-MMP, Udayakumar et al. 2003, Koshikawa et al. 2000, 2005, Pirilä et al. 2003).
Reaction: Laminin-332 -> Cleaved laminin-332
Location: extracellular region
Catalyst: MMP14,TMPRSS6 [plasma membrane], metalloendopeptidase activity (EC 3.4.24.-)
PMID: 12727852, 10662785, 23263634, 12695504, 18474082, 15525652, 12684035, 1517226, 9211848

(10) E-cadherin degradation by PS1:NCSTN (Gamma-secretase)
E-cadherin (CDH1) localizes to the lateral membrane of differentiated epithelia, providing the structural foundation for adherens junctions, multiprotein complexes that link cell-cell contacts to the actin cytoskeleton and various signaling molecules (Perez-Moreno et al. 2003, Baum & Georgiou 2011). The extracellular domain has five cadherin-type repeat ectodomain (EC) modules; the most membrane-distal EC mediates binding with CDH1 on adjacent cells (Boggon et al. 2002). Calcium ions bind between the EC domains of two CDH1 peptides to form a dimer with a rod-like conformation (Boggon et al. 2002) which is required for cell-cell interaction (Gumbiner 1996, Patel et al. 2006). The cytoplasmic tail of E-cadherin binds to the armadillo repeat protein beta-catenin, a target of the Wnt signaling pathway and a cofactor for TCF/LEF-mediated transcription (Gavard & Mège 2005). Beta-catenin in turn binds alpha-catenin, which interacts with the actin microfilament network, actin and the actin-binding proteins vinculin, formins, alpha-actinin, zonula occludin protein, and afadin (Bershadsky 2004). Cell–cell adhesions also contain desmosomes, which link cell contacts to intermediate filaments, and nectin-based, calcium-independent adhesions, which are linked to actin (Takai & Nakanishi 2003, Yin and Green 2004). The critical importance of E-cadherin to normal development and tissue function is demonstrated by embryonic lethal E-cadherin gene mouse knockouts (Larue et al. 1994). Loss of cadherin-based cell-cell adhesion is a hallmark of carcinogenesis, correlating with tumour progression, allowing cells to escape normal growth control signals, resulting in loss of differentiation and increased cell proliferation associated with invasive behaviour (Frixen et al. 1991, Capaldo & Macara 2007).
Full-length 120-kDa CDH1 protein is cleaved in the ectodomain close to the plasma membrane by a number of metalloproteases, generating an extracellular 38-kDa C-terminal fragment (CTF) termed CTF1 which can be further processed by a gamma-secretase-like activity to a soluble 33-kDa CTF2 (Marambaud et al. 2002, Roy & Berx 2008). MMP3, MMP7 (Noë et al. 2001, canine MMPs), MMP9 (Symowicz et al. 2007), plasmin (Ryniers et al. 2002, canine plasmin), Kallikrien 7 (Johnson et al. 2007), ADAM10 (Maretzky et al. 2005) and ADAM15 (Najy et al. 2008) all cleave CDH1 extracellularly, close to the transmembrane region.
Presenilin-1 (Marambaud et al. 2002), the catalytic subunit of gamma-secretase (Herreman et al. 2003, Li et al. 2003), cleaves CDH1 producing a soluble 33-kDa fragment termed CTF2. Caspase-3 (Steinhusen et al. 2001) and calpain-1 (Rios-Doria et al. 2003) cleave E-cadherin in its cytoplasmic part releasing an intracellular 37 kDa C-terminal fragment.
Reaction: CDH1(155-882):Ca2+ dimer -> E-cadherin strand dimer fragment 155-750 + CTF2
Location: plasma membrane
Catalyst: PS1:NCSTN, serine-type endopeptidase activity (EC 3.4.21.-)
Where:
  CDH1(155-882):Ca2+ dimer = complex of 10 Ca2+, 2 CDH1(155-882)
  E-cadherin strand dimer fragment 155-750 = complex of 5 Ca2+, 2 CDH1(155-750)
  CTF2 = complex of 5 Ca2+, 2 CDH1(732-882)
  PS1:NCSTN = complex of NCSTN, PS1
  PS1 = complex of PSEN1(299-467), PSEN1(1-298)
PMID: 16564015, 12456712, 15519846, 16293110, 12584255, 18434311, 11964443, 11928810, 12393869, 17354228, 2007622, 18726070, 11112695, 12600316, 11076937, 21422226, 15561586, 8058792, 8608588, 17332331, 11953314, 12716934, 15958533, 17093058

(11) NID1 degradation by MMP1, 9, 12, ELANE
Nidogen-1 (entactin) is a member of the nidogen family of basement membrane glycoproteins. It interacts with several other components of basement membranes, notably it connects the collagen and laminin networks to each other (Yurchenko & Patton 2009). MMPs 3, 7 (Mayer et al. 1993), 1, 9, (Sires et al. 1993), 12 (Gronski et al. 1997), 14, 15 (d'Ortho et al. 1997), 19 (Stracke et al. 2000) and leukocyte elastase (Mayer et al. 1993) can all degrade Nidogen-1.
Reaction: NID1 -> NID1(29-?) + NID1(?-1247)
Location: extracellular region
Catalyst: MMP1, MMP9, MMP12, ELANE, serine-type endopeptidase activity (EC 3.4.21.-)
Where:
  MMP1, MMP9, MMP12, ELANE = any of ELANE, MMP1(100-469), MMP9(107-707), MMP12
PMID: 19355968, 9115292, 9461298, 8380588, 8223643, 10809722

(12) Degradation of perlecan by MMP13, CTSS
The GAG chains of HSPG2 bind growth factors in the ECM, and serve as co-ligands or ligand enhancers when bound to receptors. For example, HS-bound FGF was released from cultured cells by treatments with MMP3, rat MMP13, and plasmin (Whitelock et al. 1996). The core protein of HSPG2 can be cleaved by cathepsin S (Liuzzo et al. 1999).
Reaction: HSPG2(22-4391) -> HSPG2(?-4391) + HSPG2(22-?)
Location: extracellular region
Catalyst: MMP13, CTSS, serine-type endopeptidase activity (EC 3.4.21.-)
Where:
  MMP13, CTSS = any of MMP13, CTSS
PMID: 8626565, 10390548

(13) OPN (osteopontin) degradation by MMP3, MMP7
OPN is a substrate for MMP3 and MMP7. Three cleavage sites were identified, Gly166-Leu167, Ala201-Tyr202 (MMP-3 only), and Asp210-Leu211. The resulting OPN fragments facilitate adhesion and migration in vitro through activation of beta1-containing integrins (Agnihotri et al. 2001). OPN has also been shown to be a substrate for liver transglutaminase and plasma transglutaminase factor IIIa, resulting in protein crosslinking (Prince et al. 1991), enhanced cell adhesion, spreading, focal contact formation and migration
Reaction: SPP1 -> SPP1(?-314) + SPP1(17-?)
Location: extracellular region
Catalyst: MMP3, MMP7, metalloendopeptidase activity (EC 3.4.24.-)
Where:
  MMP3, MMP7 = any of MMP3(100-477), MMP7(95-267)
PMID: 1676261, 11375993

(14) E-cadherin degradation by MMP9, KLK7
E-cadherin (CDH1) localizes to the lateral membrane of differentiated epithelia, providing the structural foundation for adherens junctions, multiprotein complexes that link cell-cell contacts to the actin cytoskeleton and various signaling molecules (Perez-Moreno et al. 2003, Baum & Georgiou 2011). The extracellular domain has five cadherin-type repeat ectodomain (EC) modules; the most membrane-distal EC mediates binding with CDH1 on adjacent cells (Boggon et al. 2002). Calcium ions bind between the EC domains of two CDH1 peptides to form a dimer with a rod-like conformation (Boggon et al. 2002) which is required for cell-cell interaction (Gumbiner 1996, Patel et al. 2006). The cytoplasmic tail of E-cadherin binds to the armadillo repeat protein beta-catenin, a target of the Wnt signaling pathway and a cofactor for TCF/LEF-mediated transcription (Gavard & Mège 2005). Beta-catenin in turn binds alpha-catenin, which interacts with the actin microfilament network, actin and the actin-binding proteins vinculin, formins, alpha-actinin, zonula occludin protein, and afadin (Bershadsky 2004). Cell–cell adhesions also contain desmosomes, which link cell contacts to intermediate filaments, and nectin-based, calcium-independent adhesions, which are linked to actin (Takai & Nakanishi 2003, Yin and Green 2004). The critical importance of E-cadherin to normal development and tissue function is demonstrated by embryonic lethal E-cadherin gene mouse knockouts (Larue et al. 1994). Loss of cadherin-based cell-cell adhesion is a hallmark of carcinogenesis, correlating with tumour progression, allowing cells to escape normal growth control signals, resulting in loss of differentiation and increased cell proliferation associated with invasive behaviour (Frixen et al. 1991, Capaldo & Macara 2007).
Full-length 120-kDa CDH1 protein is cleaved in the ectodomain close to the plasma membrane by a number of metalloproteases, generating an extracellular 38-kDa C-terminal fragment (CTF) termed CTF1 which can be further processed by a gamma-secretase-like activity to a soluble 33-kDa CTF2 (Marambaud et al. 2002, Roy & Berx 2008). MMP3, MMP7 (Noë et al. 2001, canine MMPs), MMP9 (Symowicz et al. 2007), plasmin (Ryniers et al. 2002, canine plasmin), Kallikrien 7 (Johnson et al. 2007), ADAM10 (Maretzky et al. 2005) and ADAM15 (Najy et al. 2008) all cleave CDH1 extracellularly, close to the transmembrane region.
Presenilin-1 (Marambaud et al. 2002), the catalytic subunit of gamma-secretase (Herreman et al. 2003, Li et al. 2003), cleaves CDH1 producing a soluble 33-kDa fragment termed CTF2. Other enzymes like caspase-3 (Steinhusen et al. 2001) and calpain-1 (Rios-Doria et al. 2003) cleave E-cadherin in its cytoplasmic part releasing an intracellular 37 kDa c-terminal fragment.
Reaction: CDH1(155-882):Ca2+ dimer -> E-cadherin strand dimer fragment 701-882 + E-cadherin strand dimer fragment 155-700
Location: plasma membrane
Catalyst: MMP9, KLK7 [extracellular region], metalloendopeptidase activity (EC 3.4.24.-)
Where:
  E-cadherin strand dimer fragment 701-882 = complex of 5 Ca2+, 2 CDH1(701-882)
  E-cadherin strand dimer fragment 155-700 = complex of 5 Ca2+, 2 CDH1(155-700)
  MMP9, KLK7 = any of MMP9(107-707), KLK7
PMID: 16564015, 12456712, 15519846, 16293110, 12584255, 18434311, 11964443, 11928810, 12393869, 17354228, 2007622, 18726070, 11112695, 12600316, 11076937, 21422226, 15561586, 8058792, 17332331, 8608588, 11953314, 12716934, 15958533, 17093058

(15) E-cadherin degradation by ADAM10, ADAM15
E-cadherin (CDH1) localizes to the lateral membrane of differentiated epithelia, providing the structural foundation for adherens junctions, multiprotein complexes that link cell-cell contacts to the actin cytoskeleton and various signaling molecules (Perez-Moreno et al. 2003, Baum & Georgiou 2011). The extracellular domain has five cadherin-type repeat ectodomain (EC) modules; the most membrane-distal EC mediates binding with CDH1 on adjacent cells (Boggon et al. 2002). Calcium ions cross-link the EC domains of two CDH1 peptides to form a dimer with a rod-like conformation (Boggon et al. 2002) which is required for cell-cell interaction (Gumbiner 1996, Patel et al. 2006). The cytoplasmic tail of E-cadherin binds to the armadillo repeat protein beta-catenin, a target of the Wnt signaling pathway and a cofactor for TCF/LEF-mediated transcription (Gavard & Mège 2005). Beta-catenin in turn binds alpha-catenin, which interacts with the actin microfilament network, actin and the actin-binding proteins vinculin, formins, alpha-actinin, zonula occludin protein, and afadin (Bershadsky 2004). Cell–cell adhesions also contain desmosomes, which link cell contacts to intermediate filaments, and nectin-based, calcium-independent adhesions, which are linked to actin (Takai & Nakanishi 2003, Yin and Green 2004). The critical importance of E-cadherin to normal development and tissue function is demonstrated by embryonic lethal E-cadherin gene mouse knockouts (Larue et al. 1994). Loss of cadherin-based cell-cell adhesion is a hallmark of carcinogenesis, correlating with tumour progression, allowing cells to escape normal growth control signals, resulting in loss of differentiation and increased cell proliferation associated with invasive behaviour (Frixen et al. 1991, Capaldo & Macara 2007).
Full-length 120-kDa CDH1 protein is cleaved in the ectodomain close to the plasma membrane by a number of metalloproteases, generating an extracellular 38-kDa C-terminal fragment (CTF) termed CTF1 which can be further processed by a gamma-secretase-like activity to a soluble 33-kDa CTF2 (Marambaud et al. 2002, Roy & Berx 2008). MMP3, MMP7 (Noë et al. 2001, canine MMPs), MMP9 (Symowicz et al. 2007), plasmin (Ryniers et al. 2002, canine plasmin), Kallikrien 7 (Johnson et al. 2007), ADAM10 (Maretzky et al. 2005) and ADAM15 (Najy et al. 2008) all cleave CDH1 extracellularly, close to the transmembrane region.
Presenilin-1 (Marambaud et al. 2002), the catalytic subunit of gamma-secretase (Herreman et al. 2003, Li et al. 2003), cleaves CDH1 producing a soluble 33-kDa fragment termed CTF2. Other enzymes like caspase-3 (Steinhusen et al. 2001) and calpain-1 (Rios-Doria et al. 2003) cleave E-cadherin in its cytoplasmic part releasing an intracellular 37 kDa c-terminal fragment.
Reaction: CDH1(155-882):Ca2+ dimer -> E-cadherin strand dimer fragment 701-882 + E-cadherin strand dimer fragment 155-700
Location: plasma membrane
Catalyst: ADAM10, ADAM15, metalloendopeptidase activity (EC 3.4.24.-)
Where:
  ADAM10, ADAM15 = any of ADAM10, ADAM15
PMID: 16564015, 12456712, 15519846, 16293110, 12584255, 18434311, 11964443, 11928810, 12393869, 17354228, 2007622, 18726070, 11112695, 12600316, 11076937, 21422226, 15561586, 8058792, 8608588, 17332331, 11953314, 12716934, 15958533, 17093058

(16) Fibronectin degradation by ADAM8
ADAM8 can cleave fibronectin in human cartilage extracts at Ala271/Val272, within a linker region between the fifth and sixth type I domains, producing ?30-kd and ?50–85-kd fragments with distinctive neoepitopes VRAA271 and 272VYQP that are associated with osteoarthritis (Zack et al. 2006, 2009).
Reaction: Fibronectin matrix -> Cleaved fibronectin matrix Ala(271)/Val(272)
Location: extracellular region
Catalyst: ADAM8 [plasma membrane], serine-type endopeptidase activity (EC 3.4.21.-)
PMID: 16948117, 19714641

(17) Fibronectin degradation by MMP1, 3, 7, 12, 13, 19, CTSS
MMP1 can degrade fibronectin (Fukai et al. 1995), as can MMP3 (Gunja-Smith et al. 1985, Nicholson et al. 1989, Wilhelm et al. 1993, Fukai et al. 1995), MMP7 (Quantin et al. 1989, Miyazaki et al. 1990, Fukai et al. 1995, von Bredow et al. 1995), MMP10 (Nicholson et al. 1989), MMP12 (Gronski et al. 1997), MMP13 (Knauper et al. 1997), MMP14 (Shi & Sottile 2011) and 19 (Stracke et al. 2000). Cathepsin S is able to degrade fibronectin (Taleb et al. 2006). Studies have shown that fibronectin turnover is not prevented by protease inhibitors (Sottile & Hocking 2002) suggesting that caveolin-1-mediated endocytosis and intracellular degradation are involved (Salicioni et al. 2002, Sottile & Chandler 2004).
Reaction: Fibronectin matrix -> Cleaved fibronectin matrix
Location: extracellular region
Catalyst: MMP1, 3, 7, 12, 13, 19, CTSS, serine-type endopeptidase activity (EC 3.4.21.-)
Where:
  MMP1, 3, 7, 12, 13, 19, CTSS = any of MMP1(100-469), MMP12, MMP13, MMP3(100-477), MMP7(95-267), MMP19, CTSS
PMID: 2550050, 22159414, 2548603, 15563605, 9065415, 8408046, 9115292, 11867643, 7589259, 7547873, 2253219, 2930500, 12388756, 16825321, 10809722

(18) Aggrecan degradation by MMP1,2,3,7,9,12,13
Aggrecan (large aggregating proteoglycan, chondroitin sulfate proteoglycan 1) is a major structural component of cartilage, particularly articular cartilage. The core protein has over 100 chains of chondroitin sulphate and keratan sulphate giving a MWt of about 250 kDa. The core protein has 2 N-terminal globular domains G1 and G2 and a C-terminal globular G3 domain. G2 and G3 are separated by a region heavily modified with negatively charged glycosaminoglycans (GAGs). The two main modifier moieties keratan sulfate (KS) and chondroitin sulfate (CS) are arranged into two CS regions and a KS-rich region. The 15-kDa interglobular linker (IGD) between the N-terminal G1 and G2 domains is particularly susceptible to proteolysis (Caterson et al. 2000). Degradation in this region is associated with the development of osteoarthritis (Troeberg & Nagase 2012). Members of the ADAM (A Disintegrin And Metalloprotease) protein family are believed to be largely responsible for this cleavage (East et al. 2007, Huang & Wu 2008). The majority of aggrecan fragments present in synovial fluid of OA patients are cleaved at Glu392-Ala393 (numbering used here refers to the UniProt sequence, these residues often desgnated Glu373-Ala374 in literature) in the IGD (Sandy et al. 1992).
Matrix metalloproteinase (MMP) 3 was the first protease found to degrade aggrecan. It preferentially cleaves the Asn360-Phe361 bond (numbering used here refers to the UniProt sequence, these residues often desgnated Asn341-Phe342 in literature). (Fosang et al. 1991). MMP2, 7, 9 (Fosang et al. 1992), 1, 8 (Fosang et al. 1993), 13 (Fosang et al. 1996) and 12 (Durigova et al. 2011) were all found to be able to cleave this site as well as other sites towards the C-terminus.
Reaction: ACAN -> Aggrecan(361-2415) + Aggrecan(17-360)
Location: extracellular region
Catalyst: MMP1,2,3,7,9,12,13, metalloendopeptidase activity (EC 3.4.24.-)
Where:
  ACAN = any of KS(2),C4S-ACAN, KS(2),C6S-ACAN, KS(2),CSE-ACAN
  KS(2),C4S-ACAN: with N4-(N-acetylamino)glucosyl-L-asparagine, O-xylosyl-L-serine
  KS(2),C6S-ACAN: with N4-(N-acetylamino)glucosyl-L-asparagine, O-xylosyl-L-serine
  KS(2),CSE-ACAN: with N4-(N-acetylamino)glucosyl-L-asparagine, O-xylosyl-L-serine
  Aggrecan(361-2415) = any of KS(2),C4S-ACAN(393-2530), KS(2),C6S-ACAN(393-2530), KS(2),CSE-ACAN(393-2530)
  KS(2),C4S-ACAN(393-2530): with N4-(N-acetylamino)glucosyl-L-asparagine, O-xylosyl-L-serine
  KS(2),C6S-ACAN(393-2530): with N4-(N-acetylamino)glucosyl-L-asparagine, O-xylosyl-L-serine
  KS(2),CSE-ACAN(393-2530): with N4-(N-acetylamino)glucosyl-L-asparagine, O-xylosyl-L-serine
  Aggrecan(17-360) = any of KS(2),C4S-ACAN(17-392), KS(2),C6S-ACAN(17-392), KS(2),CSE-ACAN(17-392)
  KS(2),C4S-ACAN(17-392): with N4-(N-acetylamino)glucosyl-L-asparagine, O-xylosyl-L-serine
  KS(2),C6S-ACAN(17-392): with N4-(N-acetylamino)glucosyl-L-asparagine, O-xylosyl-L-serine
  KS(2),CSE-ACAN(17-392): with N4-(N-acetylamino)glucosyl-L-asparagine, O-xylosyl-L-serine
  MMP1,2,3,7,9,12,13 = any of MMP1(100-469), MMP2(110-660), MMP3(100-477), MMP7(95-267), MMP9(107-707), MMP12, MMP13
PMID: 17255106, 1569188, 21055468, 10963994, 1326552, 8216228, 19094423, 8603731, 21777704, 1874716

(19) HTRA1 hydrolyzes ACAN (Aggrecan)
Extracellular HTRA1 (High-temperature requirement A serine peptidase 1) catalyzes the hydrolysis of a specific peptide bond in ACAN (Aggrecan) (Chamberland et al. 2009; Hu et al. 1998). The enzyme is a homotrimer (Truebestein et al. 2011). HTRA1 is thereby implicated in the degradation of extracellular matrix. Indirect studies in mouse model systems (e.g., Oka et al. 2004) that HTRA1 may modulate the activity of Tgf-beta and thereby play additional roles, not annotated here, in the turnover of extracellular matrix both normally and during inflammation.
Reaction: H2O + ACAN -> ACAN(17-375) + ACAN(376-2415)
Location: extracellular region
Catalyst: HTRA1 trimer, serine-type endopeptidase activity (EC 3.4.21.-)
Where:
  ACAN(17-375) = any of KS(2),C4S-ACAN(17-392), KS(2),C6S-ACAN(17-392), KS(2),CSE-ACAN(17-392)
  ACAN(376-2415) = any of KS(2),C4S-ACAN(393-2530), KS(2),C6S-ACAN(393-2530), KS(2),CSE-ACAN(393-2530)
  HTRA1 trimer = complex of 3 HTRA1
PMID: 9852107, 19657146, 21297635, 14973287

(20) Fibrillin-1 degradation by ELANE
Fibrillin-1, the major structural component of microfibrils (Kielty et al. 2005), can be degraded by neutrophil elastase (ELANE) (Kielty et al. 1994).
Reaction: Fibrillin-1 -> Cleaved fibrillin-1
Location: extracellular region
Catalyst: ELANE, serine-type endopeptidase activity (EC 3.4.21.-)
PMID: 8076699, 15837522

(21) NID1 degradation by MMP19
Nidogen-1 (entactin) is a member of the nidogen family of basement membrane glycoproteins. It interacts with several other components of basement membranes, notably it connects the collagen and laminin networks to each other (Yurchenko & Patton 2009). MMPs 3, 7 (Mayer et al. 1993), 1, 9, (Sires et al. 1993), 12 (Gronski et al. 1997), 14, 15 (d'Ortho et al. 1997), 19 (Stracke et al. 2000) and leukocyte elastase (Mayer et al. 1993) can all degrade Nidogen-1.
Reaction: NID1 -> NID1(29-?) + NID1(?-1247)
Location: extracellular region
Catalyst: MMP19, metalloendopeptidase activity (EC 3.4.24.-)
PMID: 19355968, 9115292, 9461298, 8380588, 10809722, 8223643

(22) MMP7 cleaves OPTC
Opticin (OPTC) is a a member of the small leucine-rich repeat proteoglycan family (Reardon et al. 2000). It is found in the vitreous cavity of the eye where it co-localizes with the fine network of collagen fibrils that maintains the gel state of the vitreous and the inner-limiting lamina, and in other tissues, including the brain, heart, and cartilage (Le Goff et al. 2012). It forms a homodimer in solution through its leucine-rich repeats (Le Goff et al. 2003). OPTC has anti-angiogenic activity which is mediated by binding to vitreous collagen fibrils, which are composed of collagens II, IX, and V/XI (Bishop 2000). This binding competitively inhibits endothelial cell interactions with collagen I via Alpha-1Beta-1and Alpha-2Beta-1 integrins, preventing proangiogenic signaling via these integrins (Le Goff et al. 2012). OPTC is expressed and translocated to the nucleus of chronic lymphocytic leukemia cells (Mikaelsson et al.2013).
OPTC can be degraded by Matrix metalloprotease (MMP) -1, -2, -3, -7, -8, -9, -13 and by ADAMTS-4 and ADAMTS-5, with MMP2 and MMP7 having highest activity towards the recombinant protein (Montfort et al. 2008, Ma et al. 2012, Tio et al. 2014). MMP7 cleaves recombinant human OPTN at four positions, A20/S21LP (removing the signal peptide), E32/Q33, T87/S88, and G114/L115.
Reaction: OPTC -> OPTC(33-87) + OPTC(115-332) + OPTC(88-114) + OPTC(20-32)
Location: extracellular region
Catalyst: MMP7(95-267), metalloendopeptidase activity (EC 3.4.24.-)
PMID: 22669977, 22534113, 18164633, 12951322, 10636917, 23845380, 24499526, 10749380

(23) E-cadherin degradation by caspase-3 and calpain-1
E-cadherin (CDH1) localizes to the lateral membrane of differentiated epithelia, providing the structural foundation for adherens junctions, multiprotein complexes that link cell-cell contacts to the actin cytoskeleton and various signaling molecules (Perez-Moreno et al. 2003, Baum & Georgiou 2011). The extracellular domain has five cadherin-type repeat ectodomain (EC) modules; the most membrane-distal EC mediates binding with CDH1 on adjacent cells (Boggon et al. 2002). Calcium ions bind between the EC domains of two CDH1 peptides to form a dimer with a rod-like conformation (Boggon et al. 2002) which is required for cell-cell interaction (Gumbiner 1996, Patel et al. 2006). The cytoplasmic tail of E-cadherin binds to the armadillo repeat protein beta-catenin, a target of the Wnt signaling pathway and a cofactor for TCF/LEF-mediated transcription (Gavard & Mège 2005). Beta-catenin in turn binds alpha-catenin, which interacts with the actin microfilament network, actin and the actin-binding proteins vinculin, formins, alpha-actinin, zonula occludin protein, and afadin (Bershadsky 2004). Cell–cell adhesions also contain desmosomes, which link cell contacts to intermediate filaments, and nectin-based, calcium-independent adhesions, which are linked to actin (Takai & Nakanishi 2003, Yin and Green 2004). The critical importance of E-cadherin to normal development and tissue function is demonstrated by embryonic lethal E-cadherin gene mouse knockouts (Larue et al. 1994). Loss of cadherin-based cell-cell adhesion is a hallmark of carcinogenesis, correlating with tumour progression, allowing cells to escape normal growth control signals, resulting in loss of differentiation and increased cell proliferation associated with invasive behaviour (Frixen et al. 1991, Capaldo & Macara 2007).
Full-length 120-kDa CDH1 protein is cleaved in the ectodomain close to the plasma membrane by a number of metalloproteases, generating an extracellular 38-kDa C-terminal fragment (CTF) termed CTF1 which can be further processed by a gamma-secretase-like activity to a soluble 33-kDa CTF2 (Marambaud et al. 2002, Roy & Berx 2008). MMP3, MMP7 (Noë et al. 2001, canine MMPs), MMP9 (Symowicz et al. 2007), plasmin (Ryniers et al. 2002, canine plasmin), Kallikrien 7 (Johnson et al. 2007), ADAM10 (Maretzky et al. 2005) and ADAM15 (Najy et al. 2008) all cleave CDH1 extracellularly, close to the transmembrane region.
Presenilin-1 (Marambaud et al. 2002), the catalytic subunit of gamma-secretase (Herreman et al. 2003, Li et al. 2003), cleaves CDH1 producing a soluble 33-kDa fragment termed CTF2.
Caspase-3 (Steinhusen et al. 2001) and calpain-1 (Rios-Doria et al. 2003) cleave E-cadherin in its cytoplasmic part releasing an intracellular 37 kDa C-terminal fragment termed CTF3.
Reaction: CDH1(155-882):Ca2+ dimer -> E-cadherin strand dimer fragment 751-882 + E-cadherin strand dimer fragment 155-750
Location: plasma membrane
Catalyst: Active caspase-3 heterotetramer, calpain-1 [cytosol], serine-type endopeptidase activity (EC 3.4.21.-)
Where:
  E-cadherin strand dimer fragment 751-882 = complex of 5 Ca2+, 2 CDH1(751-882)
  Active caspase-3 heterotetramer, calpain-1 = any of Caspase-3, CAPN1:CAPNS1:Ca2+
  Caspase-3 = complex of 2 Caspase-3 heterodimer
  Caspase-3 heterodimer = complex of CASP3(29-175), CASP3(176-277)
  CAPN1:CAPNS1:Ca2+ = complex of 4 Ca2+, CAPNS1, CAPN1
PMID: 16564015, 12456712, 15519846, 16293110, 12584255, 18434311, 11964443, 11928810, 12393869, 17354228, 2007622, 18726070, 11112695, 12600316, 11076937, 21422226, 15561586, 8058792, 8608588, 17332331, 11953314, 12716934, 15958533, 17093058

(24) Fibronectin degradation by CTSG
Plasma fibronectin (FN1) is degraded by cathepsin G (CTSG) into a characteristic pattern of gelatin-binding peptides of M, = 64000, 40000, and 30000 (Vartio et al. 1981, Vartio 1982). CTSG is activated by UV exposure and can activate matrix metalloproteinases MMP1 and MMP2, but increased levels of MMP activity did not correlate with increased FN degradation in normal human fibroblasts (NHFs) following exposure to UVB (50 mJ/cm2) irradiation, while addtion of CTSG inhibitor decreased FN degradation, suggesting that CTSG is directly responsible for FN1 degradation (Son et al. 2009).
Reaction: Fibronectin matrix -> Cleaved fibronectin matrix
Location: extracellular region
Catalyst: CTSG [plasma membrane], serine-type endopeptidase activity (EC 3.4.21.-)
PMID: 6450204, 18835135, 7075587

(25) Aggrecan degradation by ADAMTSs
Aggrecan (large aggregating proteoglycan, chondroitin sulfate proteoglycan 1) is a major structural component of cartilage, particularly articular cartilage. The core protein has over 100 chains of chondroitin sulphate and keratan sulphate giving a MWt of about 250 kDa. The core protein has 2 N-terminal globular domains G1 and G2 and a C-terminal globular G3 domain. G2 and G3 are separated by a region heavily modified with negatively charged glycosaminoglycans (GAGs). The two main modifier moieties keratan sulfate (KS) and chondroitin sulfate (CS) are arranged into two CS regions and a KS-rich region. The 15-kDa interglobular linker (IGD) between the N-terminal G1 and G2 domains is particularly susceptible to proteolysis (Caterson et al. 2000). Degradation in this region is associated with the development of osteoarthritis (Troeberg & Nagase 2012). Members of the ADAM (A Disintegrin And Metalloprotease) protein family are responsible for this cleavage (East et al. 2007, Huang & Wu 2008).
Matrix metalloproteinase (MMP) 3 was the first protease found to degrade aggrecan. It preferentially cleaves the Asn341~Phe342 bond (Fosang et al. 1991). MMP2, 7, 9 (Fosang et al. 1992), 1, 8 (Fosang et al. 1993), 13 (Fosang et al. 1996) and 12 (Durigova et al. 2011) were all found to be able to cleave this site as well as others towards the C-terminus. However, the the majority of aggrecan fragments present in synovial fluid of OA patients are cleaved at Glu392-Ala373 (numbered here according to the UniProt sequence, these residues referred to as Glu373-Ala374 in most literature) in the IGD (Sandy et al. 1992). ADAMTS5 (aggrecanase-2, Abbaszade et al. 1999) and to a lesser extent ADAMTS4 (aggrecanase-1, Tortorella et al. 1999) are primarrily responsible (Gendron et al. 2007) though the preferred cleavage sites of these are in the CS-2 domain. ADAMTS1 (Kuno et al. 2000, Rodriques-Manzaneque et al. 2002), 9, (Somerville et al. 2003), 8 (Colins-Racie 2004), 16 and 18 (Zeng et al. 2006) can also degrade aggrecan in vitro.
Reaction: ACAN -> Aggrecan(17-392) + Aggrecan(393-2415)
Location: extracellular region
Catalyst: ADAMTS4, 5, (1, 8, 9, 16, 18), metalloendopeptidase activity (EC 3.4.24.-)
Where:
  Aggrecan(17-392) = any of KS(2),C4S-ACAN(17-392), KS(2),C6S-ACAN(17-392), KS(2),CSE-ACAN(17-392)
  Aggrecan(393-2415) = any of KS(2),C4S-ACAN(393-2415), KS(2),C6S-ACAN(393-2530), KS(2),CSE-ACAN(393-2530)
  KS(2),C4S-ACAN(393-2415): with N4-(N-acetylamino)glucosyl-L-asparagine, O-xylosyl-L-serine
  ADAMTS4, 5, (1, 8, 9, 16, 18) = any of ADAMTS4, ADAMTS5, ADAMTS1, ADAMTS9, ADAMTS8, ADAMTS16, ADAMTS18
PMID: 17255106, 21055468, 1569188, 10438522, 16146751, 10930576, 10963994, 16507336, 8603731, 21777704, 1874716, 12054629, 17430884, 10356395, 12514189, 1326552, 8216228, 19094423, 15296936

(26) E-cadherin degradation by MMP3, MMP7 and plasmin
E-cadherin (CDH1) localizes to the lateral membrane of differentiated epithelia, providing the structural foundation for adherens junctions, multiprotein complexes that link cell-cell contacts to the actin cytoskeleton and various signaling molecules (Perez-Moreno et al. 2003, Baum & Georgiou 2011). The extracellular domain has five cadherin-type repeat ectodomain (EC) modules; the most membrane-distal EC mediates binding with CDH1 on adjacent cells (Boggon et al. 2002). Calcium ions bind between the EC domains of two CDH1 peptides to form a dimer with a rod-like conformation (Boggon et al. 2002) which is required for cell-cell interaction (Gumbiner 1996, Patel et al. 2006). The cytoplasmic tail of E-cadherin binds to the armadillo repeat protein beta-catenin, a target of the Wnt signaling pathway and a cofactor for TCF/LEF-mediated transcription (Gavard & Mège 2005). Beta-catenin in turn binds alpha-catenin, which interacts with the actin microfilament network, actin and the actin-binding proteins vinculin, formins, alpha-actinin, zonula occludin protein, and afadin (Bershadsky 2004). Cell–cell adhesions also contain desmosomes, which link cell contacts to intermediate filaments, and nectin-based, calcium-independent adhesions, which are linked to actin (Takai & Nakanishi 2003, Yin and Green 2004). The critical importance of E-cadherin to normal development and tissue function is demonstrated by embryonic lethal E-cadherin gene mouse knockouts (Larue et al. 1994). Loss of cadherin-based cell-cell adhesion is a hallmark of carcinogenesis, correlating with tumour progression, allowing cells to escape normal growth control signals, resulting in loss of differentiation and increased cell proliferation associated with invasive behaviour (Frixen et al. 1991, Capaldo & Macara 2007).
Full-length 120-kDa CDH1 protein is cleaved in the ectodomain close to the plasma membrane by a number of metalloproteases, generating an extracellular 38-kDa C-terminal fragment (CTF) termed CTF1 which can be further processed by a gamma-secretase-like activity to a soluble 33-kDa CTF2 (Marambaud et al. 2002, Roy & Berx 2008). MMP3, MMP7 (Noë et al. 2001, canine MMPs), MMP9 (Symowicz et al. 2007), plasmin (Ryniers et al. 2002, canine plasmin), Kallikrien 7 (Johnson et al. 2007), ADAM10 (Maretzky et al. 2005) and ADAM15 (Najy et al. 2008) all cleave CDH1 extracellularly, close to the transmembrane region.
Presenilin-1 (Marambaud et al. 2002), the catalytic subunit of gamma-secretase (Herreman et al. 2003, Li et al. 2003), cleaves CDH1 producing a soluble 33-kDa fragment termed CTF2. Other enzymes like caspase-3 (Steinhusen et al. 2001) and calpain-1 (Rios-Doria et al. 2003) cleave E-cadherin in its cytoplasmic part releasing an intracellular 37 kDa C-terminal fragment.
Reaction: CDH1(155-882):Ca2+ dimer -> E-cadherin strand dimer fragment 701-882 + E-cadherin strand dimer fragment 155-700
Location: plasma membrane
Catalyst: MMP3, MMP7, Plasmin [extracellular region], serine-type endopeptidase activity (EC 3.4.21.-)
Where:
  MMP3, MMP7, Plasmin = any of MMP3(100-477), MMP7(95-267), Plasmin
PMID: 16564015, 12456712, 15519846, 16293110, 12584255, 18434311, 11964443, 11928810, 12393869, 17354228, 2007622, 18726070, 11112695, 12600316, 11076937, 21422226, 15561586, 8058792, 8608588, 17332331, 11953314, 12716934, 15958533, 17093058